ERK signaling pathway that regulate Schwann cell myelination
Roles of ERK signaling pathway in regulating myelination of the peripheral nervous system. Di Liu, et al. Front Mol Neurosci. 2025;18(NA). PMC12202337, F2

Schematic of ERK signaling pathway that regulate Schwann cell myelination. Schwann cell myelination is a process strongly dependent on instructive signals provided by the axons. The major axonal signals include type III NRG1, which signal via erbB receptors. Following NGF binding to tropomyosin, receptor kinase activates Ras. The MEK1/2-dependent phosphorylation of ERK1/2 induces their nuclear translocation, enabling ERK1/2 to potentially phosphorylate and/or stabilize transcription factors and proteins that then alter gene expression. MEK, the kinase directly upstream of ERK1/2 induce the phosphorylation of YY1. YY1 drive peripheral myelination transcription, such as Krox20. ERK1/2 phosphorylation can upregulate Krox-24 expression. The phosphatase Shp2, which activates the ERK1/2 signaling pathway, is necessary for Schwann cell differentiation and myelination. In addition, MEK/ERK can collaborate with soluble Nrg1 type II (GGF) to offer extra inhibitory signals for myelination. During the myelination process, basal levels of ERK activity are necessary for differentiation of precursors while high levels of ERK activity negatively regulate Schwann cell differentiation and myelination

Automatic matches of the figure's words to Homo sapiens gene names (unchecked): YY1, NRG1, NRG2, KRAS, HRAS, NRAS, ZHX2, ARAF, BRAF, RAF1, PTPN11, MAP2K2, MAP2K1, EGR2, EGR1, MAPK3, MAPK1, EPHB2
